Organism: Homo sapiens
Source: CORUM
Cell line: SHSY-5Y cells
Purification: gst pull down
Reference: PMID 15086532

Subunits (2):
- GPRASP1 (G protein-coupled receptor associated sorting protein 1): G-protein coupled receptor-associated sorting protein 1
- CALCR (calcitonin receptor): Calcitonin receptor

Complex: CALCR-GPRASP1 complex
GPCR-associated sorting proteins (GASPs) play an important role in the post-endocytic sorting of GPCRs. They mediate the degradation or recycling pathway, and regulate cell signaling transduction and other biological processes (PMID: 32952108).
Functions: G protein-coupled receptor signaling pathway
